PPP3R1
Organism: Homo sapiens
Identifier: P63098
Protein name: Calcineurin subunit B type 1

Regulation collected from pathway and interaction resources:
- FKBP1A (Peptidyl-prolyl cis-trans isomerase FKBP1A) activates PPP3R1 [CA1, SPIKE, Wang; PMID 12514224, 1715244, 8521476, 9356420, 16189514]
- CALM3 (Calmodulin-3) activates PPP3R1 [CA1, HINT, SPIKE, Wang; PMID 293720, 15757646, 33961781, 35271311]
- CASP3 (Caspase-3) activates PPP3R1 [CA1; PMID 10898953, 11478781]
- CABIN1 (Calcineurin-binding protein cabin-1) inhibits PPP3R1 [CA1; PMID 9660798]
- CALM1 (Calmodulin-1) activates PPP3R1 [CA1, Wang; PMID 293720]
- CALM2 (Calmodulin-2) activates PPP3R1 [CA1, Wang; PMID 293720]
- MAP3K5 (Mitogen-activated protein kinase kinase kinase 5) acts on PPP3R1 [HPRD, PhosphoPoint; PMID 16648474]
- Signalling regulators without a cited paper, each activates PPP3R1: CALML3, CALML5, CALML6, MTOR, PLCG1, PLCG2 [Wang]
- AR (Androgen receptor) regulates transcription of PPP3R1 [HTRIdb; PMID 20610535]
- FOXP3 (Forkhead box protein P3) regulates transcription of PPP3R1 [HTRIdb; PMID 20554955]
- Binding partners, no direction known: PPIA [HINT, SPIKE; PMID 12218175, 12357034, 16189514]; PPP3CA [DIP, HINT, HPRD, HuRI, IntAct, Lit-BM-17, SPIKE, Wang; PMID 22343722, 23468591, 24954618, 12218175, 12357034, 17498738, 19896943, 26871637, 27974827, 31375679, 33961781, 37398436, 8524402, 11439183, 25416956, 32296183, 32814053, 26186194, 15865209, 16189514]; PPP3CC [HINT, HuRI, IntAct; PMID 33961781, 32296183]; RCAN1 [HINT, IntAct; PMID 33961781, 35914814]

Intercellular roles and location: intracellular, plasma membrane